L 748,337
Mus musculus, Comparative Toxicogenomics Database, MeSH C120576

Effects on cell and tissue processes:
- L 748,337 inhibits the reaction [Sildenafil Citrate inhibits the reaction [Isoproterenol results in increased striated muscle contraction]], in Heart, Muscle Cells (PMID 20107996)
